Organism: Rhodopseudomonas palustris (strain TIE-1)

Member: 2-dehydro-3-deoxyphosphooctonate aldolase, gene kdsA (Rpal_3223), UniProt B3Q6L6, EC 2.5.1.55
  D-arabinose 5-phosphate + phosphoenolpyruvate + H2O = 3-deoxy-alpha-D-manno-2-octulosonate-8-phosphate + phosphate [RHEA:14053]
  Location: Cytoplasm
  Evidence for the pathway: by sequence model
Member: 3-deoxy-manno-octulosonate cytidylyltransferase, gene kdsB (Rpal_4216), UniProt B3QGN5, EC 2.7.7.38
  3-deoxy-alpha-D-manno-oct-2-ulosonate + CTP = CMP-3-deoxy-beta-D-manno-octulosonate + diphosphate [RHEA:23448]
  Location: Cytoplasm
  Function: Activates KDO (a required 8-carbon sugar) for incorporation into bacterial lipopolysaccharide in Gram-negative bacteria.
  Evidence for the pathway: by sequence model

Pathway: lipopolysaccharide biosynthesis (bacterial outer membrane biogenesis) in Rhodopseudomonas palustris (strain TIE-1).
